One subsystem of OptFlux repository model AraGEM, a genome-scale metabolic model of Arabidopsis thaliana: 1 reaction.

1. TCM9
   Glycine_c [cytosol] <=> Glycine_m [mitochondrion]

Subsystem: Glycine transporter